A KEGG ortholog group

[Reactions catalysed]
- 2-Succinylbenzoyl-CoA <=> 1,4-Dihydroxy-2-naphthoyl-CoA + H2O (R07263)

[Pathways]
- Ubiquinone and other terpenoid-quinone biosynthesis (map00130)
- Metabolic pathways (map01100)
- Biosynthesis of secondary metabolites (map01110)
- Biosynthesis of cofactors (map01240)

[Modules]
- Menaquinone biosynthesis, chorismate (+ polyprenyl-PP) => menaquinol (M00116)
- Phylloquinone biosynthesis, chorismate (+ phytyl-PP) => phylloquinol (M00932)

[Functional classification]
- Enzymes > 4. Lyases > 4.1  Carbon-carbon lyases > 4.1.3  Oxo-acid-lyases > 4.1.3.36  1,4-dihydroxy-2-naphthoyl-CoA synthase

The ortholog described above: naphthoate synthase
KEGG ortholog K01661
Symbol: menB
EC: 4.1.3.36

[Genes in model organisms]
- Arabidopsis thaliana (thale cress): ECHID
- Escherichia coli K-12 MG1655: menB
- Bacillus subtilis subsp. subtilis 168: menB
- Oryza sativa japonica (Japanese rice): 4327859
- Mycobacterium tuberculosis H37Rv: menB
- Synechocystis sp. PCC 6803: menB

[Cross-references]
- COG: COG0447
- GO: 0008935

[References]
- Truglio JJ et al. Crystal structure of Mycobacterium tuberculosis MenB, a key enzyme in vitamin K2 biosynthesis. J Biol Chem 278:42352-60 (2003) doi:10.1074/jbc.M307399200
